Organism: Aspergillus oryzae (strain ATCC 42149 / RIB 40) (Yellow koji mold)

Sub-pathway: formate from formaldehyde (glutathione route)
Step 1 of 3: Putative glutathione-dependent formaldehyde-activating enzyme, gene AO090701000508-B, UniProt P0CL54, EC 4.4.1.22
  S-(hydroxymethyl)glutathione = glutathione + formaldehyde [RHEA:22488]
  Cofactors: Zn(2+)
  Function: Catalyzes the condensation of formaldehyde and glutathione to S-hydroxymethylglutathione.
  Evidence for the pathway: by sequence model

Pathway: formaldehyde degradation (one-carbon metabolism) in Aspergillus oryzae (strain ATCC 42149 / RIB 40) (Yellow koji mold).
